Protein Metabolism

ModelSEED model template for microbial. Each reaction is followed by the functional roles that bring it into a model.

H2O + trdox + Peptide-L-methionine <=> trdrd + Peptide-L-methionine (R)-S-oxide (rxn07438; conditional)
  requires: Peptide methionine sulfoxide reductase MsrB (EC 1.8.4.12)